Curated chemical-gene interactions, Comparative Toxicogenomics Database
Organism: organism not stated

The compound results in decreased activity of protein:
- PRKCA, PRKCB, PRKCG (PMID 15542774)

Compound: midostaurin (MeSH C059539)
